Scn4a (MGI:MGI:98250)
GO-CAM causal activity model. Organism: Mus musculus.

Annotated activities:
- Scn4a acts causally upstream of or within sodium ion transport [direct assay: PMID 11834499]
- Scn4a has voltage-gated sodium channel activity [direct assay: PMID 11834499]
Other statements:
- Scn4a (part of voltage-gated sodium channel complex) [curator inference: PMID 11834499]